Candidate Caenorhabditis elegans genes, from OCR of the figure and alias matching: cat-4, ptps-1, qdpr-1, pah-1, tph-1, cat-2, agmo-1, pcbd-1

Caption: Biosynthesis, regeneration and utilization of tetrahydrobiopterin (BH4), and functions of BH4-dependent enzymes in C. elegans. Enzymes catalyzing pathway reactions are indicated by Roman numerals (). (I) GTP cyclohydrolase I (E.C. 3.5.4.16); (II) 6-pyruvoyl tetrahydropterin synthase (E.C. 4.2.3.12); (III) sepiapterin reductase (E.C. 1.1.1.153), (IV), pterin-4a-carbinolamine dehydratase (E.C. 4.2.1.96); (V) [quinoid] dihydropteridine reductase (E.C. 1.6.99.7); (VI) phenylalanine hydroxylase (E.C. 1.14.16.1); (VII) tyrosine hydroxylase (E.C. 1.14.16.2); (VIII) tryptophan hydroxylase (E.C. 1.14.16.4); and (IX) alkylglycerol monooxygenase (E.C. 1.14.16.5). Names of C. elegans genes encoding these enzymes are shown in boxes adjacent to Roman numerals; gray boxes indicate genes for which knockout mutants are described for the first time in this work. Although cat-4 mutant phenotypes have been described previously, we demonstrate here that the gene encodes GTPCH1. Top left: Pathway for de novo BH4 synthesis. The gene encoding the enzyme catalyzing the final step(s) in BH4 synthesis is unknown. Bottom left: Pathway for BH4 regeneration. Right: Four enzymes that use BH4. Mutants in cat-4 and ptps-1 genes (BH4-deficient) have all phenotypes listed in the box at bottom. Mutants in individual BH4-dependent enzyme genes have the indicated subset of BH4-deficiency phenotype (dashed line).
Paper: Cuticle Integrity and Biogenic Amine Synthesis in Caenorhabditis elegans Require the Cofactor Tetrahydrobiopterin (BH4). Curtis M. Loer, et al. Genetics. 2015 May;200(1):237-253. PMC4423366, F1
Pathway figure: Biosynthesis, regeneration and utilization of tetrahydrobiopterin (BH4), and functions of BH4-dependent enzymes in C
